Regulon: YwbI regulon
Organism: Bacillus pumilus SAFR-032
Source: RegPrecise 3
Regulator type: Transcription factor
Size: 3 genes in 2 operons
Method: comparative genomics reconstruction; positions are relative to the first gene's start codon
Biological process: Cell wall metabolism
Regulator family: LysR
Regulator locus tag: BPUM_3485
Regulog: YwbI - Bacillales

Regulated operons:
Operon cidA-ywbG
  Site: ATATGTATTTTACCTAT at -120 (score 6)
  cidA (BPUM_3486): Holin-like protein CidA
  ywbG (BPUM_3487): Anti-holin factor controlling activity of murein hydrolases
Operon ywbI
  Site: ATAGGTAAAATACATAT at -62 (score 6)
  ywbI (BPUM_3485): Transcriptional regulator, LysR family
